cysteine desulfuration protein SufE
KEGG ortholog K02426
Symbol: sufE

[Genes in model organisms]
- Escherichia coli K-12 MG1655: sufE, csdE
- Oryza sativa japonica (Japanese rice): 4331656
- Mycobacterium tuberculosis H37Rv: Rv3284
- Pseudomonas aeruginosa PAO1: PA3668
- Synechocystis sp. PCC 6803: slr1419
